MNXR104906: Trimetaphosphate hydrolase

Reaction: triphosphate = 5-methyl-UMP + H2O
Not balanced or not checked.
Compounds:
- triphosphate (MNXM332; chebi:18036), O10P3, charge -5, SMILES O=P([O-])([O-])OP(=O)([O-])OP(=O)([O-])[O-]
- 5-methyl-UMP (MNXM87343; chebi:142797), C10H13N2O9P, charge -2, SMILES CC1=CN([C@@H]2O[C@H](COP(=O)([O-])[O-])[C@@H](O)[C@H]2O)C(=O)NC1=O
- H2O (WATER; mnx:WATER), H2O, charge 0, SMILES [H]O[H]

The same reaction in each source database:
- BiGG TMPHi (Trimetaphosphate hydrolase): H+ + Inorganic triphosphate = H2O H2O + Trimetaphosphate P3O9
